BIO5 (SGD:S000005339)
Organism: Saccharomyces cerevisiae S288C
Type: Gene Ontology causal activity model

Annotated activities:
- BIO5 acts in biotin biosynthetic process [mutant phenotype: PMID 10333520]
- BIO5 acts in vitamin transport [mutant phenotype: PMID 10333520]
- BIO5 has transmembrane transporter activity [direct assay: PMID 10333520]
Other statements:
- BIO5 (located in endoplasmic reticulum) [high throughput direct assay: PMID 26928762]